A mathematical model

Component Ca_i
  values: v1 = 6 first order rate constant, v2 = 0.11 first order rate constant, v3 = 0.9 second order rate constant, k3 = 0.1 micromolar
  d(Ca_i)/dtime = J1 - J2
  J1 = c1 * (v1 * P_open + v2) * (Ca_ER - Ca_i)
  J2 = v3 * Ca_i^2 / (Ca_i^2 + k3^2)
Component Ca_ER
  values: c0 = 2 micromolar
  Ca_ER = (c0 - Ca_i) / c1
Component IP3
  values: k4 = 1.1 micromolar, alpha = 0.5, Ir = 1 flux, v4 = 1.2 first order rate constant
  d(IP3)/dtime = v4 * (Ca_i + (1 - alpha) * k4) / (Ca_i + k4) - Ir * IP3
Component receptor_dissociation_constants
  values: d1 = 0.13 micromolar, d2 = 1.049 micromolar, d3 = 943.4 nanomolar, d5 = 82.34 nanomolar, IP3_cold = 15 nanomolar
  d1 = K_d1 - IP3_cold
  d2 = b2 / a2
  d3 = (K_d2 - IP3_cold) * (1 + d2) - d1 * d2
  d4 = d1 * d2 / d3
  d5 = b5 / a5
Component probability_of_an_open_IP3_receptor_channel
  P_open = (Ca_i * IP3 * d2 / ((Ca_i * IP3 + IP3 * d2 + d1 * d2 + Ca_i * d3) * (Ca_i + d5)))^3
Component x_000
  d(x_000)/dtime = -V1 - V3
Component x_001
  d(x_001)/dtime = V1 - V4
Component x_010
  d(x_010)/dtime = V3 - V2
Component x_011
  x_011 = 1 - (x_000 + x_001 + x_010)
Component fluxes
  V1 = a4 * (Ca_i * x_000 - d4 * x_001)
  V2 = a4 * (Ca_i * x_010 - d4 * x_011)
  V3 = a5 * (Ca_i * x_000 - d5 * x_010)
  V4 = a5 * (Ca_i * x_001 - d5 * x_011)
Component constants
  values: a1 = 400 second order rate constant, a2 = 0.2 second order rate constant, a3 = 400 second order rate constant, a4 = 0.2 second order rate constant, a5 = 20 second order rate constant, c1 = 0.185
  b1 = d1 * a1
  b3 = d3 * a3
  b4 = d4 * a4

This is IP3-Mediated Ca2+ Release (CellML model).

Publication: PMID 1329108

Ca 2+ is a ubiquitous intracellular secondary messenger, and evidence from several different cell types suggests that an important mode of signalling is through oscillations rather than the maintenance of a steady state level. The oscillatory behaviour of inositol 1,4,5-triphosphate (IP3)-mediated Ca 2+ release has been modelled by Gary W. De Young and Joel Keizer. Their 1992 paper is referenced fully below.
A single-pool inositol 1,4,5-triphosphate-receptor-based model for agonist-stimulated oscillations in Ca 2+ concentration , Gary W. De Young and Joel Keizer, 1992, Proc. Natl. Acad. Sci. USA , 89, 9895-9899. (A PDF of the article is available to subscribers on the PNAS website.) PubMed ID: 1329108
Several mechanisms have been proposed to explain oscillations of intracellular Ca 2+ concentration in cells. In this study, De Young and Keizer investigate the idea that a biphasic response of the IP3 receptor/channel to cytosolic Ca 2+ may alone be sufficient to induce Ca 2+ oscillations.
They constructed a simplified model of the IP3 receptor/channel by assuming that three equivalent and independent subunits are involved in Ca 2+ conduction. Each subunit has three binding sites: one for IP3, one for Ca 2+ activation, and one for Ca 2+ inactivation. Thus each subunit may exist in eight states with transitions governed by second-order (association) and first-order (dissociation) rate constants (see below). All three subunits must be in the state S 110 (one IP3 and one activating Ca 2+ bound) for the channel to be open and conducting.
The raw CellML description of the IP3-mediated Ca 2+ release model can be downloaded in various formats as described in .